Causal activity model. Organism: Danio rerio.

1. activity of brca2 [genetic interaction: PMID 35042909]
   is causally upstream of or within embryo development ending in birth or egg hatching [genetic interaction: PMID 35042909]
2. activity of tp53 [genetic interaction: PMID 35042909]
   is causally upstream of or within embryo development ending in birth or egg hatching [genetic interaction: PMID 35042909]
3. activity of brca2 [genetic interaction: PMID 35042909]
   is causally upstream of or within regulation of oogenesis [genetic interaction: PMID 35042909]
4. activity of tp53 [genetic interaction: PMID 35042909]
   is causally upstream of or within regulation of oogenesis [genetic interaction: PMID 35042909]
5. activity of brca2 [genetic interaction: PMID 35042909]
   is causally upstream of or within regulation of cell population proliferation [genetic interaction: PMID 35042909]
6. activity of tp53 [genetic interaction: PMID 35042909]
   is causally upstream of or within regulation of cell population proliferation [genetic interaction: PMID 35042909]

Gene products: brca2, tp53

Model: Regulation of cell population proliferation enabled by brca2 and tp53 Drer